Category: Melanoma
Organism: Homo sapiens
Source: UniProt tissue, tissue

Members (39):
ABCB5, BAGE3, BAGE4, BAGE5, BRDT, CSAG1, FAP, FCRLA, FLOT2, FMR1NB, GIPC3, GPNMB, KDM5B, KIDINS220, KLRC1, KLRD1, MAGEA1, MAGEA10, MAGEA11, MAGEA12, MAGEA2B, MAGEA3, MAGEA4, MAGEA5P, MAGEA6, MAGEA8, MAGEA9B, MAGEC2, MIA2, MLANA, MTDH, PASD1, PLEKHA4, PRUNE2, PXDN, RHOXF1, RTN3, SHROOM2, SPANXC